INCENP: pathway-derived functional interactions
Reactome functional interaction network. Organism: Homo sapiens.

INCENP acts on [activation, same complex, shared input] KIF2C.
INCENP acts on [activation] H3-3A, KIF23, RACGAP1.
INCENP acts on and is acted on by [activation, same complex, shared input] BUB1, CENPA.
INCENP is acted on by [activation] KIF20A, PEBP1.
INCENP is acted on by [catalysis, same complex, shared input] NUP107, NUP133, NUP160, NUP37, NUP43, NUP85, NUP98, PLK1, RANBP2, RANGAP1, SEH1L.
INCENP is acted on by [catalysis, same reaction] CCNB1, CDK1.
INCENP is acted on by [catalysis, shared input] UBE2I.
INCENP is acted on by [catalysis] AAAS, CCNB2, ESPL1, NDC1, NUP153, NUP155, NUP188, NUP205, NUP210, NUP214, NUP35, NUP42, NUP50, NUP54, NUP58, NUP62, NUP88, NUP93, PIAS3, POM121, POM121C, RAE1, TPR.
INCENP is functionally linked, without direction, to [same complex, same reaction, shared input] CDC42, DIAPH2.
INCENP is functionally linked, without direction, to [same complex, shared input] AHCTF1, AURKB, AURKC, B9D2, BIRC5, BUB1B, BUB3, CDC20, CDCA5, CDCA8, CENPC, CENPE, CENPF, CENPH, CENPI, CENPK, CENPL, CENPM, CENPN, CENPO, CENPP, CENPQ, CENPS, CENPT, CENPU, CKAP5, CLASP1, CLASP2, CLIP1, CUL3, DSN1, DYNC1H1, DYNC1I1, DYNC1I2, DYNC1LI1, DYNC1LI2, DYNLL1, DYNLL2, EML4, ERCC6L, EVI5, ITGB3BP, KIF18A, KIF2A, KIF2B, KLHL13, KLHL9, KNL1, KNTC1, MAD1L1, MAD2L1, MAPRE1, MIS12, NDC80, NDE1, NDEL1, NSL1, NUDC, NUF2, PAFAH1B1, PDS5A, PDS5B, PMF1, PPP1CC, RAD21, RCC2, RPS27, SEC13, SGO1, SGO2, SKA1, SKA2, SMC1A, SMC3, SPC24, SPC25, SPDL1, STAG1, STAG2, TAOK1, WAPL, XPO1, ZW10, ZWILCH, ZWINT.
INCENP is functionally linked, without direction, to [shared input] PSMA3, SUMO2, SUMO3.